One subsystem of iACB23LX: Novel high-quality model of A. baumannii ATCC 17978 (BioModels MODEL2309120001), a genome-scale metabolic model of Acinetobacter baumannii ATCC 17978: 11 reactions and 12 genes.

1. Acetyl-CoA C-acetyltransferase, EC 2.3.1.9
   2 Acetyl-CoA ⇌ Acetoacetyl-CoA + Coenzyme A  (cytosol)
   Genes: YP_001084758.1 or YP_001085850.1 or YP_001085860.1

2. 1-hydroxy-2-methyl-2-(E)-butenyl 4-diphosphate reductase (dmpp), EC 1.17.1.2
   1-hydroxy-2-methyl-2-(E)-butenyl 4-diphosphate + Nicotinamide adenine dinucleotide - reduced → 2 H+ + Dimethylallyl diphosphate + H2O + Nicotinamide adenine dinucleotide  (cytosol)
   Genes: YP_001084601.1

3. Dimethylallyltranstransferase, EC 2.5.1.1
   Dimethylallyl diphosphate + Isopentenyl diphosphate → Geranyl diphosphate + Diphosphate  (cytosol)
   Genes: YP_001085775.1

4. Geranyltranstransferase, EC 2.5.1.10
   Geranyl diphosphate + Isopentenyl diphosphate → Farnesyl diphosphate + Diphosphate  (cytosol)
   Genes: YP_001085775.1

5. Octaprenyl pyrophosphate synthase, EC 2.5.1.90
   Farnesyl diphosphate + 5 Isopentenyl diphosphate + H+ → All-trans-Octaprenyl diphosphate + 5 Diphosphate  (cytosol)
   Genes: YP_001085747.1

6. (2E,6E)-farnesyl-diphosphate:isopentenyl-diphosphate cistransferase (adding 8 isopentenyl units)
   Farnesyl diphosphate + 8 Isopentenyl diphosphate + 3 H+ → Undecaprenyl diphosphate + 8 Diphosphate  (cytosol)
   Genes: YP_001085002.1

7. 1-deoxy-D-xylulose 5-phosphate synthase, EC 2.2.1.7
   Glyceraldehyde 3-phosphate + H+ + Pyruvate → CO2 + 1-deoxy-D-xylulose 5-phosphate  (cytosol)
   Genes: YP_001086105.1

8. 1-deoxy-D-xylulose reductoisomerase, EC 1.1.1.267
   1-deoxy-D-xylulose 5-phosphate + H+ + Nicotinamide adenine dinucleotide phosphate - reduced → 2-C-methyl-D-erythritol 4-phosphate + Nicotinamide adenine dinucleotide phosphate  (cytosol)
   Genes: YP_001085000.2

9. 2-C-methyl-D-erythritol 4-phosphate cytidylyltransferase, EC 2.7.7.60
   2-C-methyl-D-erythritol 4-phosphate + CTP + H+ → 4-(cytidine 5'-diphospho)-2-C-methyl-D-erythritol + Diphosphate  (cytosol)
   Genes: YP_001084924.1

10. 4-(cytidine 5'-diphospho)-2-C-methyl-D-erythritol kinase, EC 2.7.1.148
   4-(cytidine 5'-diphospho)-2-C-methyl-D-erythritol + ATP → 2-phospho-4-(cytidine 5'-diphospho)-2-C-methyl-D-erythritol + ADP + H+  (cytosol)
   Genes: YP_001083870.1

11. 2-C-methyl-D-erythritol 2,4-cyclodiphosphate synthase, EC 4.6.1.12
   2-phospho-4-(cytidine 5'-diphospho)-2-C-methyl-D-erythritol → 2-C-methyl-D-erythritol 2,4-cyclodiphosphate + CMP  (cytosol)
   Genes: YP_001085011.1

Genes: YP_001084758.1, YP_001085850.1, YP_001085860.1, YP_001083870.1, YP_001085775.1, YP_001084601.1, YP_001085000.2, YP_001086105.1, YP_001085011.1, YP_001084924.1, YP_001085747.1, YP_001085002.1

Subsystem: Terpenoid backbone biosynthesis